talin
KEGG ortholog K06271
Symbol: TLN

## Pathways
  Rap1 signaling pathway (map04015)
  Focal adhesion (map04510)
  Integrin signaling (map04518)
  Platelet activation (map04611)
  Cytoskeleton in muscle cells (map04820)
  Shigellosis (map05131)
  Human T-cell leukemia virus 1 infection (map05166)

## Functional classification
  KEGG Orthology (KO) > Brite Hierarchies > Protein families: signaling and cellular processes > Exosome
  Exosome > Exosomal proteins > Exosomal proteins of haemopoietic cells  (B-cell, T-cell, DC-cell, reticulocyte, and mast cell)
  Exosome > Exosomal proteins > Exosomal proteins of other cancer cells

## Genes in model organisms
  Homo sapiens (human): TLN1, TLN2
  Mus musculus (house mouse): Tln1, Tln2
  Drosophila melanogaster (fruit fly): rhea
  Caenorhabditis elegans (nematode): tln-1
  Rattus norvegicus (rat): Tln1, Tln2
  Danio rerio (zebrafish): tln2b, tln1, tln2a

## References
  Ben-Yosef T and Francomano CA. Characterization of the human talin (TLN) gene: genomic structure, chromosomal localization, and expression pattern. Genomics 62:316-9 (1999) doi:10.1006/geno.1999.6019
